Thiamine diphosphate biosynthesis in Bacillus cereus (strain ATCC 10987 / NRS 248)

Class: Cofactor biosynthesis

Member: Phosphomethylpyrimidine synthase, gene thiC (BCE_5341), UniProt P61423, EC 4.1.99.17
  5-amino-1-(5-phospho-beta-D-ribosyl)imidazole + S-adenosyl-L-methionine = 4-amino-2-methyl-5-(phosphooxymethyl)pyrimidine + CO + 5'-deoxyadenosine + formate + L-methionine + 3 H(+) [RHEA:24840]
  Cofactors: [4Fe-4S] cluster
  Evidence for the pathway: by sequence model
Member: Thiazole synthase, gene thiG (BCE_0802), UniProt Q73DB1, EC 2.8.1.10
  [ThiS sulfur-carrier protein]-C-terminal-Gly-aminoethanethioate + 2-iminoacetate + 1-deoxy-D-xylulose 5-phosphate = [ThiS sulfur-carrier protein]-C-terminal Gly-Gly + 2-[(2R,5Z)-2-carboxy-4-methylthiazol-5(2H)-ylidene]ethyl phosphate + 2 H2O + H(+) [RHEA:26297]
  Location: Cytoplasm
  Evidence for the pathway: by sequence model
Member: Probable tRNA sulfurtransferase, gene thiI (BCE_4784), UniProt Q72Z85, EC 2.8.1.4
  [ThiI sulfur-carrier protein]-S-sulfanyl-L-cysteine + a uridine in tRNA + 2 reduced [2Fe-2S]-[ferredoxin] + ATP + H(+) = [ThiI sulfur-carrier protein]-L-cysteine + a 4-thiouridine in tRNA + 2 oxidized [2Fe-2S]-[ferredoxin] + AMP + diphosphate [RHEA:24176]
  [ThiS sulfur-carrier protein]-C-terminal Gly-Gly-AMP + S-sulfanyl-L-cysteinyl-[cysteine desulfurase] + AH2 = [ThiS sulfur-carrier protein]-C-terminal-Gly-aminoethanethioate + L-cysteinyl-[cysteine desulfurase] + A + AMP + 2 H(+) [RHEA:43340]
  Location: Cytoplasm
  Evidence for the pathway: by sequence model

Sub-pathway: 4-methyl-5-(2-phosphoethyl)-thiazole from 5-(2-hydroxyethyl)-4-methylthiazole
Step 1 of 1: Hydroxyethylthiazole kinase, gene thiM (BCE_0486), UniProt Q73E73, EC 2.7.1.50
  5-(2-hydroxyethyl)-4-methylthiazole + ATP = 4-methyl-5-(2-phosphooxyethyl)-thiazole + ADP + H(+) [RHEA:24212]
  Cofactors: Mg(2+)
  Evidence for the pathway: by sequence model

Sub-pathway: thiamine phosphate from 4-amino-2-methyl-5-diphosphomethylpyrimidine and 4-methyl-5-(2-phosphoethyl)-thiazole
Step 1 of 1: Thiamine-phosphate synthase, gene thiE (BCE_0487), UniProt P61410, EC 2.5.1.3
  2-[(2R,5Z)-2-carboxy-4-methylthiazol-5(2H)-ylidene]ethyl phosphate + 4-amino-2-methyl-5-(diphosphooxymethyl)pyrimidine + 2 H(+) = thiamine phosphate + CO2 + diphosphate [RHEA:47844]
  2-(2-carboxy-4-methylthiazol-5-yl)ethyl phosphate + 4-amino-2-methyl-5-(diphosphooxymethyl)pyrimidine + 2 H(+) = thiamine phosphate + CO2 + diphosphate [RHEA:47848]
  4-methyl-5-(2-phosphooxyethyl)-thiazole + 4-amino-2-methyl-5-(diphosphooxymethyl)pyrimidine + H(+) = thiamine phosphate + diphosphate [RHEA:22328]
  Cofactors: Mg(2+)
  Function: Condenses 4-methyl-5-(beta-hydroxyethyl)thiazole monophosphate (THZ-P) and 2-methyl-4-amino-5-hydroxymethyl pyrimidine pyrophosphate (HMP-PP) to form thiamine monophosphate (TMP).
  Evidence for the pathway: by sequence model
